Pathway figure: The Danger Signal S100B Integrates Pathogen– and Danger–Sensing Pathways to Restrain Inflammation
Paper: The Danger Signal S100B Integrates Pathogen– and Danger–Sensing Pathways to Restrain Inflammation. Guglielmo Sorci, et al. PLoS Pathog. 2011 Mar;7(3):e1001315. PMC3053348, F7
Automatic matches of the figure's words to Homo sapiens gene names (unchecked): TLR2, MYD88, S100B, TLR3, TLR9

Caption: The figure shows that TLR2 activation on epithelial cells by the fungus resulted in the release of the Ca2+–binding protein, S100B, that paracrinally binds to RAGE, on polymorphonuclear neutrophils, and mediates its association with TLR2 with subsequent inhibition. However, S100B, upon binding to nucleic acids, also activates an intracellular TLR3/TLR9/TRIF–dependent pathway culminating in the transcriptional down-regulation of S100B. The transcriptional regulation of S100B by the sequential action of downstream MyD88– and TRIF–dependent NF–κB signalling pathways provides the molecular basis for an evolving braking circuit in infection whereby the endogenous danger protects the host against pathogen–induced inflammation and a nucleic acid–sensing mechanism resolves danger–induced chronic inflammation.
